# imaradenant
Type: synthetic organic

Targets:
A1 receptor [ADORA1] (antagonist; pKi 6.8; human; PMID 32727810)
A2A receptor [ADORA2A] (antagonist; pKi 8.8; human; PMID 32727810)
A2B receptor [ADORA2B] (antagonist; pKi 7.2; human; PMID 32727810)